# Nucleus outer membrane
Organism: Homo sapiens
Source: UniProt location, location

Members (19):
BOK, CPTP, DMPK, EMD, ITPRIP, KASH5, LRPPRC, LTC4S, NAV3, NUTF2, PTGS2, SIGMAR1, SLC22A3, SYNE1, SYNE2, SYNE3, SYNE4, TMEM109, TMEM53